(4S,5S)-4,5-dihydroxy-2,6-dioxohexanoate (Homo sapiens): relations recorded in HumanCyc
Pathway Commons derived these pairs by rule from the database's reactions. Any PMIDs belong to those reactions, and may not test the pair.

(4S,5S)-4,5-dihydroxy-2,6-dioxohexanoate is produced from 2-dehydro-3-deoxy-D-gluconate.